iECNA114_1301: Glycolysis / Gluconeogenesis
Organism: Escherichia coli NA114
22 reactions and 32 genes.
The model file names no subsystems; reactions are grouped by the subsystem or pathway that their identifiers have in BiGG, VMH, KEGG or MetaCyc, so a group may be only a fragment of its pathway.

1. Enolase, EC 4.2.1.11
   D-Glycerate 2-phosphate <=> H2O + Phosphoenolpyruvate  (cytosol)
   Genes: eno

2. Pyruvate kinase, EC 2.7.1.40
   ADP + H+ + Phosphoenolpyruvate => ATP + Pyruvate  (cytosol)
   Genes: ECNA114_1902 or pykF

3. Pyruvate dehydrogenase, EC 1.8.1.4, 1.2.1.51, 1.2.4.1, 2.3.1.12
   CoA + NAD+ + Pyruvate => Acetyl-CoA + CO2 + NADH  (cytosol)
   Genes: aceE and ECNA114_0107 and lpdA

4. Phosphoenolpyruvate synthase, EC 2.7.9.2
   ATP + H2O + Pyruvate => AMP + 2 H+ + Phosphoenolpyruvate + Phosphate  (cytosol)
   Genes: ppsA

5. Glucose-1-phosphatase, EC 3.1.3.10
   D-Glucose 1-phosphate + H2O => D-Glucose + Phosphate  (periplasm)
   Genes: ECNA114_1073

6. Phosphoglycerate mutase, EC 5.4.2.1, 5.4.2.11, 5.4.2.12
   D-Glycerate 2-phosphate <=> 3-Phospho-D-glycerate  (cytosol)
   Genes: gpmI or gpmB or gpmA

7. Phosphoglycerate kinase, EC 2.7.2.3
   3-Phospho-D-glycerate + ATP <=> 3-Phospho-D-glyceroyl phosphate + ADP  (cytosol)
   Genes: pgk

8. Glyceraldehyde-3-phosphate dehydrogenase, EC 1.2.1.12, 1.2.1.59
   Glyceraldehyde 3-phosphate + NAD+ + Phosphate <=> 3-Phospho-D-glyceroyl phosphate + H+ + NADH  (cytosol)
   Genes: gapA

9. Fructose 6-phosphate aldolase, EC 4.1.2
   D-Fructose 6-phosphate <=> Dihydroxyacetone + Glyceraldehyde 3-phosphate  (cytosol)
   Genes: mipB or fsaB

10. Fructose-bisphosphate aldolase, EC 4.1.2.13
   D-Fructose 1,6-bisphosphate <=> Dihydroxyacetone phosphate + Glyceraldehyde 3-phosphate  (cytosol)
   Genes: ECNA114_2188 or ydjI or fba

11. Triose-phosphate isomerase, EC 5.3.1.1
   Dihydroxyacetone phosphate <=> Glyceraldehyde 3-phosphate  (cytosol)
   Genes: tpiA

12. Fructose-bisphosphatase, EC 3.1.3.11
   D-Fructose 1,6-bisphosphate + H2O => D-Fructose 6-phosphate + Phosphate  (cytosol)
   Genes: glpX or fbp or yggF

13. Glucose-6-phosphate isomerase, EC 5.3.1.9
   D-Glucose 6-phosphate <=> D-Fructose 6-phosphate  (cytosol)
   Genes: pgi

14. Phosphofructokinase, EC 2.7.1.11
   ATP + D-Fructose 6-phosphate => ADP + D-Fructose 1,6-bisphosphate + H+  (cytosol)
   Genes: pfkA or pfkB

15. Glucose-6-phosphate phosphatase, EC 3.1.3.9, 3.1.3.58
   D-Glucose 6-phosphate + H2O => D-Glucose + Phosphate  (cytosol)
   Genes: ybiV

16. Hexokinase (D-glucose:ATP), EC 2.7.1.1, 2.7.1.2
   ATP + D-Glucose => ADP + D-Glucose 6-phosphate + H+  (cytosol)
   Genes: glk

17. 1,4-alpha-glucan branching enzyme (glycogen -> bglycogen), EC 2.4.1.18
   Glycogen => Branching glycogen  (cytosol)
   Genes: glgB

18. Glycogen phosphorylase, EC 2.4.1.1
   Branching glycogen + Phosphate => D-Glucose 1-phosphate  (cytosol)
   Genes: malP

19. Glucose-1-phosphate adenylyltransferase, EC 2.7.7.27
   ATP + D-Glucose 1-phosphate + H+ => ADPglucose + Diphosphate  (cytosol)
   Genes: glgC

20. Glycogen synthase (ADPGlc), EC 2.4.1.21
   ADPglucose => ADP + Glycogen + H+  (cytosol)
   Genes: glgA

21. Glycogen phosphorylase
   Glycogen + Phosphate => D-Glucose 1-phosphate  (cytosol)
   Genes: malP

22. Glycogen debranching enzyme (bglycogen -> glycogen), EC 2.4.1.18
   Branching glycogen => Glycogen  (cytosol)
   Genes: glgX